Malinzi2018 - Enhancement of chemotherapy using oncolytic virotherapy (BioModels MODEL2003050002)

  The paper describes a model of immune-cancer interaction. One time unit=24 days. Created by COPASI 4.25 (Build 207) This model is described in the article: Mathematical analysis of a tumour-immune interaction model: A moving boundary problem Joseph Malinzi and Innocenter Amima Mathematical Biosciences 308 (2019) 8–19 Abstract: IA spatio-temporal mathematical model, in the form of a moving boundary problem, to explain cancer dormancy is developed. Analysis of the model is carried out for both temporal and spatio-temporal cases. Stability analysis and numerical simulations of the temporal model replicate experimental observations of immune-induced tu- mour dormancy. Travelling wave solutions of the spatio-temporal model are determined using the hyperbolic tangent method and minimum wave speeds of invasion are calculated. Travelling wave analysis depicts that cell invasion dynamics are mainly driven by their motion and growth rates. A stability analysis of the spatio-tem- poral model shows a possibility of dynamical stabilization of the tumour-free steady state. Simulation results reveal that the tumour swells to a dormant level. To cite BioModels Database, please use: BioModels Database: An enhanced, curated and annotated resource for published quantitative kinetic models . To the extent possible under law, all copyright and related or neighbouring rights to this encoded model have been dedicated to the public domain worldwide. Please refer to CC0 Public Domain Dedication for more information. Model is encoded by Jinghao Man and submitted to BioModels by Krishna Tiwari  
Publication: Enhancement of chemotherapy using oncolytic virotherapy: Mathematical and optimal control analysis. | Malinzi J, Ouifki R, Eladdadi A, Torres DFM, White JKA | Mathematical biosciences and engineering : MBE , 12/ 2018 , Volume 15 , Issue 6 , pages: 1435-1463 , PubMed ID: 30418793 | Department of Mathematics and Applied Mathematics, University of Pretoria, Private Bag X 20, Hatfield, Pretoria 0028, South Africa. | Oncolytic virotherapy has been emerging as a promising novel cancer treatment which may be further combined with the existing therapeutic modalities to enhance their effects. To investigate how virotherapy could enhance chemotherapy, we propose an ODE based mathematical model describing the interactions between tumour cells, the immune response, and a treatment combination with chemotherapy and oncolytic viruses. Stability analysis of the model with constant chemotherapy treatment rates shows that without any form of treatment, a tumour would grow to its maximum size. It also demonstrates that chemotherapy alone is capable of clearing tumour cells provided that the drug efficacy is greater than the intrinsic tumour growth rate. Furthermore, virotherapy alone may not be able to clear tumour cells from body tissue but would rather enhance chemotherapy if viruses with high viral potency are used. To assess the combined effect of virotherapy and chemotherapy we use the forward sensitivity index to perform a sensitivity analysis, with respect to chemotherapy key parameters, of the virus basic reproductive number and the tumour endemic equilibrium. The results from this sensitivity analysis indicate the existence of a critical dose of chemotherapy above which no further significant reduction in the tumour population can be observed. Numerical simulations show that a successful combinational therapy of the chemotherapeutic drugs and viruses depends mostly on the virus burst size, infection rate, and the amount of drugs supplied. Optimal control analysis was performed, by means of the Pontryagin's maximum principle, to further refine predictions of the model with constant treatment rates by accounting for the treatment costs and sides effects. Results from this analysis suggest that the optimal drug and virus combination correspond to half their maximum tolerated doses. This is in agreement with the results from stability and sensitivity analyses.

Format: SBML (L2V4)

Annotations: isDescribedBy (1 statement); PubMed 30418793; hasTaxon (1 statement); Taxonomy Homo sapiens; hasProperty (2 statements); Gene Ontology immune response to tumor cell; Mathematical Modelling Ontology Ordinary differential equation model